EC 3.2.1.17: lysozyme (BRENDA) (part 14 of 14)

Names used (continued):
- T4 lysozyme; Tequatrovirus T4 [Wang 2011]
- T4L; Tequatrovirus T4 [Boura 2017]
- TJL; Ruditapes philippinarum [Goto 2007]
- transglycosylase; Phikzvirus phiKZ [Fokine 2008]
- VpLYZ (invertebrate type lysozyme); Ruditapes philippinarum [Zhao 2010]
- WGL; Aix sponsa [Kawamura 2012]
- wood duck lysozyme; Aix sponsa [Kawamura 2012]

Organism:
- 4 isoforms; Bos taurus [Moss 1997]
- Colitis bacteriophage [Vasavada 1985]
- expressed from Escherichia coli TG-1 carrying plasmid pHDM10 [Nakimbugwe 2006b]
- goose [Canfield 1971]
- Kaki and wild-type; Anas platyrhynchos [Hermann 1971]
- multiple forms; Anas platyrhynchos [Hermann 1971]
- ostrich; Struthio camelus [Kawamura 2008b]
- Peking-duck; Anas platyrhynchos [Hermann 1971]
- turkey; Meleagris gallopavo [LaRue 1970]
- var. botrytis [Nakimbugwe 2006b]
- wild-type and mutant; Tequatrovirus T4 [Elwell 1977]

Specific activity (µmol/min/mg):
- additional information; Bos taurus, Crassostrea virginica, Gallus gallus [Moss 1997, Xue 2004, Su 2006]

pH Optimum:
- 5.5 6; Crassostrea virginica [Xue 2004]
- 7; Bos taurus [Moss 1997]

Temperature Range [°C]:
- 10 60 10°C: about 60% of maximal activity, 60°C: about 60% of maximal activity; Crassostrea virginica [Xue 2004]

pH Range:
- 5 7.5 60% of maximal activity within the range pH 5.0-7.5; Crassostrea virginica [Xue 2004]

Temperature Stability [°C]:
- 45.3 melting temperature, mutant C4S/C18S/C29S/C60S; Struthio camelus [Kawamura 2008b]
- 46.2 melting temperature, reduced wild-type; Struthio camelus [Kawamura 2008b]
- 51.1 melting temperature, mutant C4S/C60S; Struthio camelus [Kawamura 2008b]
- 54.3 melting temperature, mutant C18S/C29S; Struthio camelus [Kawamura 2008b]
- 60.6 melting temperature, wild-type; Struthio camelus [Kawamura 2008b]

References:
[Elwell 1977] Elwell, M.L.; Schellman, J.A. Stability of phage T4 lysozymes. I. Native properties and thermal stability of wild type and two mutant lysozymes (1977), Biochim. Biophys. Acta, 494, 367-383.
[Hermann 1971] Hermann, J.; Jolles, J.; Jolles, P. Multiple forms of duck-egg white lysozyme. Primary structure of two duck lysozymes (1971), Eur. J. Biochem., 24, 12-17.
[LaRue 1970] LaRue, J.N.; Speck, J.C. Turkey egg white lysozyme. Preparation of the crystalline enzyme and investigation of the amino acid sequence (1970), J. Biol. Chem., 245, 1985-1991.
[Canfield 1971] Canfield, R.E.; Kammerman, S.; Sobel, J.H.; Morgan, F.J. Primary structure of lysozymes from man and goose (1971), Nature New Biol., 232, 16-17.
[Vasavada 1985] Vasavada, H.A.; Murthy, I.; Padayatty, J.D. Cloning and expression of genes for lysozyme and a 20-kDa protein of colitis bacteriophage (1985), Gene, 34, 9-15.
[Moss 1997] Moss, J.M.; Van Damme, M.P.I.; Murphy, W.H.; Stanton, P.G.; Thomas, P.; Preston, B.N. Purification, characterization, and biosynthesis of bovine cartilage lysozyme isoforms (1997), Arch. Biochem. Biophys., 339, 172-182.
[Xue 2004] Xue, Q.; Schey, K.L.; Volety, A.K.; Chu, F.E.; La Peyre, J.F. Purification and characterization of lysozyme from plasma of the eastern oyster (Crassostrea irginica) (2004), Comp. Biochem. Physiol. B, 139B, 11-25.
[Su 2006] Su, C.; Chiang, B.H. Partitioning and purification of lysozyme from chicken egg white using aqueous two-phase system (2006), Proc. Biochem., 41, 257-263.
[Nakimbugwe 2006b] Nakimbugwe, D.; Masschalck, B.; Atanassova, M.; Zewdie-Bosuener, A.; Michiels, C.W. Comparison of bactericidal activity of six lysozymes at atmospheric pressure and under high hydrostatic pressure (2006), Int. J. Food Microbiol., 108, 355-363.
[Goto 2007] Goto, T.; Abe, Y.; Kakuta, Y.; Takeshita, K.; Imoto, T.; Ueda, T. Crystal structure of Tapes japonica lysozyme with substrate analogue: structural basis of the catalytic mechanism and manifestation of its chitinase activity accompanied by quaternary structural change (2007), J. Biol. Chem., 282, 27459-27467.
[Fokine 2008] Fokine, A.; Miroshnikov, K.A.; Shneider, M.M.; Mesyanzhinov, V.V.; Rossmann, M.G. Structure of the bacteriophage phi KZ lytic transglycosylase gp144 (2008), J. Biol. Chem., 283, 7242-7250.
[Kawamura 2008b] Kawamura, S.; Ohkuma, M.; Chijiiwa, Y.; Kohno, D.; Nakagawa, H.; Hirakawa, H.; Kuhara, S.; Torikata, T. Role of disulfide bonds in goose-type lysozyme (2008), FEBS J., 275, 2818-2830.
[Zhao 2010] Zhao, J.; Qiu, L.; Ning, X.; Chen, A.; Wu, H.; Li, C. Cloning and characterization of an invertebrate type lysozyme from Venerupis philippinarum (2010), Comp. Biochem. Physiol. B, 156, 56-60.
[Wang 2011] Wang, N.; Wang, Y.; Li, G.; Sun, N.; Liu, D. Expression, characterization, and antimicrobial ability of T4 lysozyme from methylotrophic yeast Hansenula polymorpha A16 (2011), Sci. China Life Sci., 54, 520-526.
[Kawamura 2012] Kawamura, S.; Toshima, G.; Chijiiwa, Y.; Torikata, T.; Araki, T. Amino acid sequence of Egyptian goose egg-white lysozyme and effects of amino acid substitution on the enzymatic activity (2012), Biosci. Biotechnol. Biochem., 76, 691-698.
[Boura 2017] Boura, E.; Baumlova, A.; Chalupska, D.; Dubankova, A.; Klima, M. Metal ions-binding T4 lysozyme as an intramolecular protein purification tag compatible with X-ray crystallography (2017), Protein Sci., 26, 1116-1123 .